Relations of Homo sapiens N-arachidonoylglycinate in Recon X, through Pathway Commons
These relations were computed from reaction records, so a cited paper may support only one of the underlying steps.

N-arachidonoylglycinate is produced from arachidonoyl-CoA(4-) [PMID 10079066, 10903396]; glycine [PMID 10079066, 10903396].
N-arachidonoylglycinate is used to produce arachidonoyl-CoA(4-) [PMID 10079066, 10903396]; glycine [PMID 10079066, 10903396].
N-arachidonoylglycinate reacts with coenzyme A(4-) [PMID 10079066, 10903396].